NAD(+) biosynthesis in Bacillus cereus (strain ATCC 14579 / DSM 31 / CCUG 7414 / JCM 2152 / NBRC 15305 / NCIMB 9373 / NCTC 2599 / NRRL B-3711)

Class: Cofactor biosynthesis

Sub-pathway: deamido-NAD(+) from nicotinate D-ribonucleotide
Step 1 of 1: Probable nicotinate-nucleotide adenylyltransferase, gene nadD (BC_4329), UniProt Q818D2, EC 2.7.7.18
  nicotinate beta-D-ribonucleotide + ATP + H(+) = deamido-NAD(+) + diphosphate [RHEA:22860]
  Function: Catalyzes the reversible adenylation of nicotinate mononucleotide (NaMN) to nicotinic acid adenine dinucleotide (NaAD).
  Evidence for the pathway: by sequence model

Sub-pathway: NAD(+) from deamido-NAD(+) (ammonia route)
Step 1 of 1: NH(3)-dependent NAD(+) synthetase, gene nadE (BC_1994), UniProt Q81EI2, EC 6.3.1.5
  deamido-NAD(+) + NH4(+) + ATP = AMP + diphosphate + NAD(+) + H(+) [RHEA:21188]
  Evidence for the pathway: by sequence model

Sub-pathway: quinolinate from L-kynurenine
Step 2 of 3: Kynureninase, gene kynU (BC_2759), UniProt Q81CK0, EC 3.7.1.3
  L-kynurenine + H2O = anthranilate + L-alanine + H(+) [RHEA:16813]
  3-hydroxy-L-kynurenine + H2O = 3-hydroxyanthranilate + L-alanine + H(+) [RHEA:25143]
  Cofactors: pyridoxal 5'-phosphate
  Function: Catalyzes the cleavage of L-kynurenine (L-Kyn) and L-3-hydroxykynurenine (L-3OHKyn) into anthranilic acid (AA) and 3-hydroxyanthranilic acid (3-OHAA), respectively.
  Evidence for the pathway: by sequence model

Sub-pathway: quinolinate from iminoaspartate
Step 1 of 1: Quinolinate synthase, gene nadA (BC_4421), UniProt Q817V8, EC 2.5.1.72
  iminosuccinate + dihydroxyacetone phosphate => quinolinate + phosphate + 2 H2O + H(+) [RHEA:25888]
  Cofactors: [4Fe-4S] cluster
  Location: Cytoplasm
  Evidence for the pathway: by sequence model
